# D-Ribonate
KEGG compound C01685
Also called: D-Ribonic acid

## Properties
Formula: C5H10O6
Exact mass: 166.0477
Mol weight: 166.13

## Reactions
D-Ribose + NADP+ + H2O <=> D-Ribonate + NADPH + H+ (R01079, EC 1.1.1.115)

## Cross-references
PubChem: 4827
ChEBI: 17773 21077
